Type: protein
Organism: Homo sapiens

Targets:
[this protein] up-regulates the quantity of NADH (small molecule) by chemical modification. PMID 24068518
[this protein] up-regulates the quantity of oxaloacetate(2-) (small molecule) by chemical modification. PMID 24068518
[this protein] down-regulates the quantity of (S)-malate(2-) (small molecule) by chemical modification. PMID 24068518
[this protein] down-regulates the quantity of NAD(1-) (small molecule) by chemical modification. PMID 24068518

Regulator: MDH2
Identifier: P40926
Protein name: Malate dehydrogenase, mitochondrial